clothianidin
Homo sapiens, Comparative Toxicogenomics Database, MeSH C480342

Clothianidin results in decreased expression of mRNA:
- ABCD2, ABCD3, ABHD4, ABI3BP, ADGRB2, ADGRF5, ADGRG6, ADH1B, ADRB2, ANK3, ANKRD37, ARL2-SNX15, ASPHD1, AXIN1, BCR, BICD2, C15orf32, CLMB, C21orf58, C22orf31, C22orf42, C4orf36, CACNB2, CARMIL1, CCSER1, CD226, CDH8, CFAP107, CNTNAP1, COL12A1, CORO2B, CPEB3, DACT1, DEFA5, DLL3, DNAI7, DNAJC28, DOK5, DUSP16, EAF2, EFS, EIF3F, ELMOD1, EPN3, EXOC4, EZH2, F2, FAM131A, FAM151B, FAR2P1, FBXO33, FYB1, GLI1, GNGT1, GPR15LG, GRAMD1C, GRAMD2A, HECW2, HGF, HID1, HNRNPK, IFT70B, INSYN2B, IRX5, ITSN1, JAK2, KAT6B, KCND3, KCNK1, KCNMA1, KLHDC9, KSR1, L3MBTL1, LINC00649, LPAR1, LRRC74B, LYSMD2, MYL11, MYL4, MYL6, NADSYN1, NASP, NEUROD4, NLRP13, NTN4, NTS, OCRL, PAGE5, PAK5, PBLD, PCSK1, PDE10A, PELI2, PGAP6, PIK3C2B, PIP5K1C, PLBD1, PLCD3, PLCL1, POLR2M, PRXL2B, PSMC6, PTGFR, PTPRB, RAG1, RBM26, RBMS1, RFESD, RIIAD1, S100A5, SCN7A, SEMA3F, SERP1, SERPINC1, SERPINE1, SLC14A1, SLC17A7, SLC38A9, SLC45A2, TAF1L, TAFA2, TECPR1, TLX3, TMEM71, TNFRSF11B, TRIM37, TSSK6, TTC28, TTC33, TTC8, USP43, UTRN, VEGFD, VPS8, ZBTB45, ZCCHC13, ZDHHC11B, ZNF141, ZNF18, ZNF200, ZNF273, ZNF501, ZNF521, ZNF653, ZSWIM4 (PMID 31626844)
- ABCB6, ABCG1, ADCY4, ATP1A2, ATP2B3, AZIN2, BRICD5, CAPS, CCDC17, COL1A1, COL7A1, DNASE1L2, DNHD1, EFCAB12, FAM229A, FBXL19-AS1, FER1L4, FOXO4, IL17RE, IL18BP, LCNL1, MICALL2, MS4A2, MSS51, MTG1, OXER1, PAQR8, PDZD7, PIP5KL1, PRLR, PSMD6-AS2, PTPRO, RAPGEFL1, SGK2, SPIRE2, SSPOP, SYCP2, SYNPO, TGM5, TMEM38A, TMT1A, TNXB, TRAF6, UBAP1L, YPEL3, ZNF219 (PMID 29044138)
- CLDN14, COL5A2, CYBA, GNMT, LIF, LRMDA, NECTIN4, NINL, PRKN, SLC2A14, SMPD3, THRSP, WNT7B (PMID 35690182)
- CYP2E1, NR0B2, PCCA (PMID 32201337)

Clothianidin results in increased expression of mRNA:
- ABCA13, ABCC1, ADCY2, AGBL3, AMZ1, APLF, ARHGAP17, ARHGEF2, ARIH2OS, ARL11, ARL6, ASB11, ATP6V0D2, AWAT1, BARHL1, C21orf140, C2CD4B, C5orf46, CA3, CALHM3, CCDC8, CD34, CD74, CD8B, CDRT15L2, CEACAM6, CEMIP, CLEC3B, CMTM5, COL6A2, CPNE4, CSMD1, CYTH4, DES, DGKD, DIO3, DNAJC21, DNAJC5G, DUS3L, ECE2, ELF1, ERBB3, ERGIC1, PHETA2, FAM110C, FAM162B, GASK1A, FAM47B, FBXW10B, FCN3, FILIP1, FITM1, FOLR2, FOXO1, GAGE10, GHRHR, GPC6, GPCPD1, GPIHBP1, GTF3C5, GTSF1L, GYPC, H1-7, HCK, ZNF875, HLA-DQB1, HMBS, HNF1B, HNF4A, IL2RG, IMMP1L, KCNC4, KIF7, KIFC3, KIT, KPNA6, KRT28, KRTAP19-5, KRTAP9-8, LGALS12, LGI4, LIM2, LINC00272, LINC01465, LONRF1, LRIG1, LUZP2, MAP1LC3C, MCHR1, MEIOC, METTL16, MICAL1, MLANA, MMP10, MUC22, MYO3B, MYT1L, N4BP2L1, NDUFA10, NGEF, NOS2, NXNL2, NXPH2, OR1D4, OR51E2, PADI4, PDE1C, PDE4DIP, PLA2G2A, PLCD1, PLLP, PNPLA1, PPP3CC, PRG3, PRND, PRODH2, PRR5-ARHGAP8, PRR5L, QPCT, RAET1L, REG3G, RP1L1, RPS29, SASH3, SCNN1B, SERPINA13P, SGCD, SHANK2-AS3, SIRPB1, SLC28A1, SLC48A1, SLCO1C1, SORBS1, SPANXD, SPATA3, SRD5A2, STAC2, STEAP2, SUSD4, TACR1, TAFA5, TCP10L2, TEF, TGFBI, THAP9, TIFA, TMEM273, TRAPPC4, TRMT44, TUBGCP3 (PMID 31626844)
- TXNDC2, UBAP1L, UNC119B, VAMP8, WASHC4, WHRN, XAGE3, ATP23, YPEL2, ZKSCAN7, ZNF20, ZNF467, ZNF470, ZNF502, ZNF627, ZNF784 (PMID 31626844)
- ALMS1-IT1, C5orf34, CAPN5, CARMIL3, CHST3, CXADR, DUSP15, ENPP4, EPDR1, EPS8, FAM169A, FTCDNL1, GSKIP, HACD2, HECTD2, LOX, MYORG, NGFR, OTUD6B, PPP1R3C, PTPN3, RND1, SH3TC1, SIPA1L2, TBX2, TLCD4, TPM1, TRAF4 (PMID 29044138)
- ARL14, ENOX1, FHIT, FOSL1, GDF15, NCF2, RRAD (PMID 35690182)
- CYP1A2, CYP3A4, CYP3A5 (PMID 32201337)

Clothianidin results in decreased activity of protein:
- SLC22A2, SLC22A6, SLC22A8, SLC47A2 (PMID 31364238)

Clothianidin results in increased phosphorylation of protein:
- MAPK1, MAPK3 (PMID 31626844)

Clothianidin results in increased activity of protein:
- CHRNA7 (PMID 39393466)

Clothianidin results in increased activity of protein mutant form:
- CHRNA7 (PMID 39393466)

Interactions in context:
- [clothianidin co-treated with enilconazole] results in decreased expression of ADH1A mRNA (PMID 32201337)
- [enilconazole co-treated with thiacloprid co-treated with clothianidin] results in decreased expression of ADH1A mRNA (PMID 32201337)
- [thiacloprid co-treated with clothianidin] results in decreased expression of ADH1A mRNA (PMID 32201337)
- [clothianidin co-treated with thiacloprid] results in increased expression of CES2 protein (PMID 32201337)
- clothianidin promotes the reaction [Acetylcholine results in increased activity of [CHRNA4 protein binds to CHRNB2 protein]] (PMID 21538459)
- [clothianidin co-treated with enilconazole] results in increased expression of CYP1A2 mRNA (PMID 32201337)
- [enilconazole co-treated with thiacloprid co-treated with clothianidin] results in increased expression of CYP1A2 mRNA (PMID 32201337)
- [clothianidin co-treated with enilconazole] results in increased expression of CYP1B1 protein (PMID 32201337)
- [clothianidin co-treated with enilconazole] results in decreased expression of CYP2A6 protein (PMID 32201337)
- [clothianidin co-treated with thiacloprid] results in increased expression of CYP2A6 protein (PMID 32201337)
- [clothianidin co-treated with thiacloprid] results in increased expression of CYP2B6 protein (PMID 32201337)
- [clothianidin co-treated with thiacloprid] results in increased expression of CYP2C1 protein (PMID 32201337)
- [clothianidin co-treated with thiacloprid] results in increased expression of CYP2C9 protein (PMID 32201337)
- [clothianidin co-treated with enilconazole] results in decreased expression of CYP2E1 mRNA (PMID 32201337)
- [clothianidin co-treated with thiacloprid] results in increased expression of CYP2E1 protein (PMID 32201337)
- [enilconazole co-treated with thiacloprid co-treated with clothianidin] results in decreased expression of CYP2E1 mRNA (PMID 32201337)
- [thiacloprid co-treated with clothianidin] results in decreased expression of CYP2E1 mRNA (PMID 32201337)
- [clothianidin co-treated with enilconazole] results in increased expression of CYP3A4 mRNA (PMID 32201337)
- [clothianidin co-treated with enilconazole] results in increased expression of CYP3A4 protein (PMID 32201337)
- [clothianidin co-treated with thiacloprid] results in increased expression of CYP3A4 protein (PMID 32201337)
- [enilconazole co-treated with thiacloprid co-treated with clothianidin] results in increased expression of CYP3A4 mRNA (PMID 32201337)
- [clothianidin co-treated with enilconazole] results in increased expression of CYP3A5 protein (PMID 32201337)
- [thiacloprid co-treated with clothianidin] results in increased expression of CYP3A5 mRNA (PMID 32201337)
- [clothianidin co-treated with enilconazole] results in decreased expression of NR0B2 mRNA (PMID 32201337)
- clothianidin inhibits the reaction [Lipopolysaccharides results in increased expression of TNF mRNA] (PMID 29044138)
- clothianidin inhibits the reaction [Lipopolysaccharides results in increased secretion of TNF protein] (PMID 29044138)

Effects on cell and tissue processes:
- clothianidin results in increased calcium-mediated signaling, in Mesencephalon, Cell Line (PMID 33778899)
- clothianidin results in increased cell population proliferation, in Neurons, Cell Line, Tumor (PMID 31626844)
- Mecamylamine inhibits the reaction [clothianidin results in increased cell population proliferation], in Neurons, Cell Line, Tumor (PMID 31626844)
- 1-(5-chloro-2,4-dimethoxyphenyl)-3-(5-methylisoxazol-3-yl)urea inhibits the reaction [clothianidin affects cellular calcium ion homeostasis], in Mesencephalon, Cell Line (PMID 33778899)
- 1-(5-chloro-2,4-dimethoxyphenyl)-3-(5-methylisoxazol-3-yl)urea promotes the reaction [clothianidin affects cellular calcium ion homeostasis], in Mesencephalon, Cell Line (PMID 33778899)
- 1-(5-chloro-2,4-dimethoxyphenyl)-3-(5-methylisoxazol-3-yl)urea promotes the reaction [clothianidin affects cellular calcium ion homeostasis], in Neurons, Cell Line, Tumor (PMID 33778899)
- clothianidin affects cellular calcium ion homeostasis, in Neurons, Cell Line, Tumor, Intracellular Space (PMID 31626844)
- clothianidin affects cellular calcium ion homeostasis, in Mesencephalon, Cell Line (PMID 33778899)
- clothianidin affects cellular calcium ion homeostasis, in Neurons, Cell Line, Tumor (PMID 33778899)
- clothianidin inhibits the reaction [5-(2-azetidinylmethoxy)-2-chloropyridine affects cellular calcium ion homeostasis], in Neurons, Cell Line (PMID 33778899)
- clothianidin inhibits the reaction [Acetylcholine affects cellular calcium ion homeostasis], in Mesencephalon, Cell Line (PMID 33778899)
- clothianidin inhibits the reaction [Nicotine affects cellular calcium ion homeostasis], in Mesencephalon, Cell Line (PMID 33778899)
- Mecamylamine inhibits the reaction [clothianidin affects cellular calcium ion homeostasis], in Neurons, Cell Line, Tumor (PMID 33778899)
- clothianidin results in increased cellular metabolic process, in Neurons, Cell Line, Tumor (PMID 31626844)
- clothianidin affects hormone metabolic process, in Serum (PMID 34073889)
- [clothianidin co-treated with enilconazole] results in increased lipid droplet formation, in Hepatocytes, Cell Line, Tumor, Intracellular Space (PMID 32201337)
- [clothianidin co-treated with thiacloprid co-treated with enilconazole] results in increased lipid droplet formation, in Hepatocytes, Cell Line, Tumor, Intracellular Space (PMID 32201337)
- [clothianidin co-treated with thiacloprid] results in increased lipid droplet formation, in Hepatocytes, Cell Line, Tumor, Intracellular Space (PMID 32201337)
- clothianidin results in increased lipid droplet formation, in Hepatocytes, Cell Line, Tumor, Intracellular Space (PMID 32201337)
- clothianidin affects triglyceride biosynthetic process, in Hepatocytes, Cell Line, Tumor (PMID 32201337)
- [clothianidin affects triglyceride biosynthetic process] which results in increased abundance of Triglycerides, in Hepatocytes, Cell Line, Tumor (PMID 32201337)
- [clothianidin co-treated with enilconazole] affects triglyceride biosynthetic process, in Hepatocytes, Cell Line, Tumor (PMID 32201337)
- [[clothianidin co-treated with enilconazole] affects triglyceride biosynthetic process] which results in increased abundance of Triglycerides, in Hepatocytes, Cell Line, Tumor (PMID 32201337)
- [clothianidin co-treated with thiacloprid] affects triglyceride biosynthetic process, in Hepatocytes, Cell Line, Tumor (PMID 32201337)
- [[clothianidin co-treated with thiacloprid] affects triglyceride biosynthetic process] which results in increased abundance of Triglycerides, in Hepatocytes, Cell Line, Tumor (PMID 32201337)
- [thiacloprid co-treated with clothianidin co-treated with enilconazole] affects triglyceride biosynthetic process, in Hepatocytes, Cell Line, Tumor (PMID 32201337)
- [[thiacloprid co-treated with clothianidin co-treated with enilconazole] affects triglyceride biosynthetic process] which results in increased abundance of Triglycerides, in Hepatocytes, Cell Line, Tumor (PMID 32201337)
- clothianidin affects triglyceride metabolic process, in Hepatocytes, Cell Line, Transformed (PMID 34778935)
- [clothianidin affects triglyceride metabolic process] which results in increased abundance of Triglycerides, in Hepatocytes, Cell Line, Transformed (PMID 34778935)
